# 5-Methoxy-2-methyl-3-(all-trans-polyprenyl)benzene-1,4-diol
KEGG compound C19859
Also called: 6-Methoxy-3-methyl-2-all-trans-polyprenyl-1,4-benzoquinol

Properties
* Formula: C13H18O3(C5H8)n

Reactions
* S-Adenosyl-L-methionine + 2-Methoxy-6-all-trans-polyprenyl-1,4-benzoquinol <=> S-Adenosyl-L-homocysteine + 5-Methoxy-2-methyl-3-(all-trans-polyprenyl)benzene-1,4-diol (R09737, EC 2.1.1.201)
* 5-Methoxy-2-methyl-3-(all-trans-polyprenyl)benzene-1,4-diol + Reduced acceptor + Oxygen <=> 3-Demethylubiquinol + Acceptor + H2O (R12067, EC 1.14.99.60)
* 5-Methoxy-2-methyl-3-(all-trans-polyprenyl)benzene-1,4-diol + Prephenate + Acceptor <=> 3-Demethylubiquinol + Phenylpyruvate + CO2 + Reduced acceptor (R13441, EC 1.97.1.15)
* 5-Methoxy-2-methyl-3-(all-trans-polyprenyl)benzene-1,4-diol <=> 2-Polyprenyl-3-methyl-6-methoxy-1,4-benzoquinone + 2 H+ + 2 e- (R13456)

Pathways
* Ubiquinone and other terpenoid-quinone biosynthesis (map00130)
* Metabolic pathways (map01100)
* Biosynthesis of secondary metabolites (map01110)
* Biosynthesis of cofactors (map01240)

Modules
* Ubiquinone biosynthesis, prokaryotes, chorismate (+ polyprenyl-PP) => ubiquinol (M00117)
* Ubiquinone biosynthesis, eukaryotes, 4-hydroxybenzoate + polyprenyl-PP => ubiquinone (M00128)
* Ubiquinone biosynthesis, O2-independent, prokaryotes, chorismate (+ polyprenyl-PP) => ubiquinol (M00989)

Comment
* Generic compound in reaction hierarchy
* n=5-9

Cross-references
* PubChem: 135626326
